Organism: Ehrlichia sennetsu (strain ATCC VR-367 / Miyayama) (Neorickettsia sennetsu)

Sub-pathway: glycine from L-serine
Step 1 of 1: Serine hydroxymethyltransferase, gene glyA (NSE_0218), UniProt Q2GEI3, EC 2.1.2.1
  (6R)-5,10-methylene-5,6,7,8-tetrahydrofolate + glycine + H2O = (6S)-5,6,7,8-tetrahydrofolate + L-serine [RHEA:15481]
  Cofactors: pyridoxal 5'-phosphate
  Location: Cytoplasm
  Function: Catalyzes the reversible interconversion of serine and glycine with tetrahydrofolate (THF) serving as the one-carbon carrier. This reaction serves as the major source of one-carbon groups required for the biosynthesis of purines, thymidylate, methionine, and other important biomolecules. Also exhibits THF-independent aldolase activity toward beta-hydroxyamino acids, producing glycine and aldehydes, via a retro-aldol mechanism.
  Evidence for the pathway: by sequence model

Pathway: glycine biosynthesis (amino-acid biosynthesis) in Ehrlichia sennetsu (strain ATCC VR-367 / Miyayama) (Neorickettsia sennetsu).
